# UDP-alpha-D-glucose:protopanaxadiol-type ginsenoside 3-O-glucosyltransferase (configuration-retaining)
KEGG reaction R12384

Equation:
UDP-glucose + Ginsenoside C-K <=> UDP + Ginsenoside F2

Compounds:
- UDP (C00015, C9H14N2O12P2)
- UDP-glucose (C00029, C15H24N2O17P2)
- Ginsenoside F2 (C20779, C42H72O13)
- Ginsenoside C-K (C22127, C36H62O8)

Substrate-product pairs:
- Ginsenoside F2 / Ginsenoside C-K (RC00049)

Pathways:
- Biosynthesis of various plant secondary metabolites (map00999)
- Biosynthesis of secondary metabolites (map01110)

Enzymes:
- protopanaxadiol-type ginsenoside 3-O-glucosyltransferase (EC 2.4.1.364)

Orthologs:
- protopanaxadiol-type ginsenoside 3-O-glucosyltransferase (UGT74AE2, K23521)
